4H-1-benzopyran-4-one, 5,7,8-trihydroxy-6-methoxy-2-(4-methoxyphenyl)- (cpd32712) in ModelSEED biochemistry

formula C17H13O7, charge -1, mass 330.293; SMILES COc1ccc(-c2cc(=O)c3c(O)c(OC)c([O-])c(O)c3o2)cc1; InChIKey ASAOSMVQLGTAQO-UHFFFAOYSA-M

Synonyms: pilosin

MetaCyc CPD-15473

Formed in:
- O2 + 2-Oxoglutarate + 4H-1-benzopyran-4-one, 5,8-dihydroxy-6,7-dimethoxy-2-(4-methoxyphenyl)- => CO2 + Succinate + Formaldehyde + H+ + 4H-1-benzopyran-4-one, 5,7,8-trihydroxy-6-methoxy-2-(4-methoxyphenyl)- (rxn47762)
Consumed in:
- S-Adenosyl-L-methionine + 4H-1-benzopyran-4-one, 5,7,8-trihydroxy-6-methoxy-2-(4-methoxyphenyl)- <=> S-Adenosyl-homocysteine + H+ + Nevadensin (rxn40822)